Pathway figure: Involvement of Crk adaptor proteins in TCR- and integrin-coupled signaling pathways that regulate T-lymphocyte adhesion
Paper: The Role of Crk Adaptor Proteins in T-Cell Adhesion and Migration. Alex Braiman, et al. Front Immunol. 2015;6:509. PMC4593252, Figure 2

Caption: Involvement of Crk adaptor proteins in TCR- and integrin-coupled signaling pathways that regulate T-lymphocyte adhesion. A simplified scheme of surface receptors and signaling pathways that regulate T-cell activation and adhesion. T-cell receptor (TCR) ligation results in Lck-mediated tyrosine phosphorylation of immunoreceptor tyrosine-based activation motifs (ITAMs) on the intracellular portion of the CD3 subunits, leading to the recruitment of ζ-chain-associated protein kinase of 70 kDa (ZAP-70) and its phosphorylation on several distinct tyrosine residues, including Tyr315 (). The subsequent Lck- and ZAP-70-mediated tyrosine phosphorylation of multiple substrates activates several signaling cascades, in which calcineurin (CaN) and protein kinase C theta (PKCθ) play a major role, leading to cell activation, proliferation, and differentiation. In parallel, Crk adaptor proteins transiently interact via their SH2 domain with ZAP-70 Tyr315 and, apparently, promote the recruitment of additional Crk-binding proteins to the receptor site that contribute to the “outside-in” signaling pathway (). Crk interaction with the guanine nucleotide-exchange factor (GEF), C3G, imposes the conversion of the small GTPase, RAP1, to an active GTP-bound protein, which in turn leads to activation of the LFA-1 integrin and increases T-cell adhesion. Activation of this “inside-out” signaling pathway, which promotes integrin-mediated T-cell adhesion, is sensitive to a regulation by immunophilins (). GEF-mediated activation of Rap1, which is essential for upregulation of the integrin receptors, can also be mediated by a WASP family verprolin-homologous protein-2 (WAVE2)-regulated CrkL-C3G complexes () as well as by other Crk-independent pathways (). Integrins can also initiate “outside-in” and “inside-out” signaling pathways since their interaction with ICAM-1 or extracellular matrix results in signal delivery that promotes conformational changes in adjacent integrins leading to increase in their clustering and binding affinity. For simplicity, additional effector proteins that interact with Crk, such as WAVE and immunophilins, which are also involved in the regulation of T-cell adhesion, are not included in the figure. Red arrows indicate direct effects and black arrows indicate indirect effects. Ag, antigen; AP-1, activation protein-1; C3G, CRK SH3 domain-binding guanine nucleotide-releasing factor; CaN, calcineurin; Cas, Crk-associated substrate; CasL, Cas lymphocyte type; Crk, CT10 (chicken tumor virus number 10) regulator of kinase; GDP, guanosine diphosphate; GTP, guanosine-5′-triphosphate; Lck, lymphocyte-specific protein tyrosine kinase; NF-AT, nuclear factor of activated T cells; NF-κB, nuclear factor kappa-light-chain-enhancer of activated B cells; P, a site of tyrosine phosphorylation; PKCθ, protein kinase C theta; PLCγ1, phospholipase C gamma 1; Rac, Ras-related C3 botulinum toxin substrate; Rap, Ras-related protein; Ras, rat sarcoma; ZAP-70, zeta-chain-associated protein kinase 70.
